Ortholog: negative regulator of the PHO system
KEGG ortholog K06655
Symbol: PHO85
EC: 2.7.11.22

Pathways:
* Cell cycle - yeast (map04111)
* Autophagy - yeast (map04138)

Functional classification:
* Enzymes > 2. Transferases > 2.7  Transferring phosphorus-containing groups > 2.7.11  Protein-serine/threonine kinases > 2.7.11.22  cyclin-dependent kinase

Genes in model organisms:
* Saccharomyces cerevisiae (budding yeast): PHO85
* Schizosaccharomyces pombe (fission yeast): pef1

References:
* Wanke V et al. Regulation of G0 entry by the Pho80-Pho85 cyclin-CDK complex. EMBO J 24:4271-8 (2005) doi:10.1038/sj.emboj.7600889
